# Phosphate acetyltransferase (pta, PA0835); also called Phosphotransacetylase

Organism: Pseudomonas aeruginosa PAO1
Location: Cytoplasm (Potential)
General function: Involved in phosphate acetyltransferase activity
Specific function: Acetyl-CoA + phosphate = CoA + acetyl phosphate

## Metabolites
Acetyl-CoA; Acetylphosphate; Coenzyme A; Inorganic phosphate; Phosphate; Propanoyl phosphate; Propionyl-CoA

## Gene Ontology
Function: acetyltransferase activity; acyltransferase activity; catalytic activity; transferase activity; transferase activity, transferring acyl groups; transferase activity, transferring acyl groups other than amino-acyl groups
Process: metabolic process